Curated chemical-gene interactions, Comparative Toxicogenomics Database
Organism: Mus musculus

The compound results in increased activity of protein:
- Gpt (PMID 9924013)

Effects on cell and tissue processes:
- the compound results in decreased estrogen biosynthetic process, in Serum (PMID 14575643)
- the compound results in increased lactate dehydrogenase activity, in Serum (PMID 9924013)
- the compound results in increased L-aspartate:2-oxoglutarate aminotransferase activity, in Serum (PMID 9924013)
- the compound results in increased reactive oxygen species biosynthetic process, in Liver (PMID 9924013)
- the compound results in increased reactive oxygen species biosynthetic process, in Lung (PMID 9924013)

Compound: octamethylcyclotetrasiloxane (MeSH C024064)
